Text mining of the figure suggests these Homo sapiens genes: MEF2A, VEGFA, MEF2C, MEF2B, HDAC5, VEGFB, MEF2D, VEGFD, ESR1, VEGFC, HDAC9, PGF

Caption: Model for the control of ERα expression and cardioprotection by MEF2 and class II HDACs. Class II HDACs repress ERα expression through a MEF2 response element (MRE) upstream of the ERα gene. Additionally, class II HDACs directly interact with ERα and repress the transcriptional activity of the receptor in the presence of its ligand, estrogen (E2). Class II HDAC inhibition increases the cardioprotective effect of estrogen by both increasing the level of ERα and the transcriptional activity of the receptor. ERα acts through an ERE in the promoter of the VEGF gene and other genes encoding angiogenic factors.
Paper: Myocyte Enhancer Factor 2 and Class II Histone Deacetylases Control a Gender-Specific Pathway of Cardioprotection Mediated by the Estrogen Receptor. Eva van Rooij, et al. Circ Res. ;106(1):155-165. PMC3623688, F7
Pathway figure: The control of ERA expression and cardioprotection by MEF2 and class II HDACs
